Pathway figure: Canonical and non-canonical miRNA biogenesis pathways
Paper: The Growing Significance of microRNAs in Osteoporosis. Alika Sarkar, et al. Cells. 2025 Dec;14(23). PMC12691002, F1
Candidate Homo sapiens genes, from OCR of the figure and alias matching: DROSHA, DGCR8, RAN, AGO2, AGO3, AGO4, AGO1

Caption: Canonical and non-canonical miRNA biogenesis pathways. In the canonical pathway of miRNA biogenesis, primary miRNA is processed in a stepwise manner by Drosha/DGCR8 and Dicer, with Exportin-5 mediating cytoplasmic export, and Argonaute loading the guide strand into RISC for mRNA silencing via degradation or translational repression. In the non-canonical Dicer-independent route, Ago2 directly cleaves pre-miRNA, bypassing Drosha or Dicer steps, to generate a mature RISC complex that mediates gene repression. This figure was created using BioRender
